Possible Homo sapiens genes, matched automatically to the figure's text: RHOA, SRF, FGF21, JAK2
Possible Mus musculus genes, matched automatically to the figure's text: Rhoa, Srf, Fgf21, Jak2

Caption: Metabolic regulation of RhoA/ROCK pathway in thermogenesis, energy balance, obesity prevention and insulin sensitivity. Adipose RhoA/ROCK activation, caused by metabolic stresses including hyperglycemia, hyperlipidemia and ROS, is associated with disease phenotypes. Total ROCK activity and ROCK2 activity are negative regulators of thermogenic, adipogenic, and mitochondrial gene expression via stimulation of F-actin/MRTF/SRF signaling pathway and inhibition of insulin signaling pathway. Hepatic RhoA/ROCK activation by risk-factors is also associated with aberrant regulation. Total ROCK activity and ROCK1 activity are positive regulators of lipogenic pathway through inhibition of AMPK and activation of SREBP1c. Hepatic RhoA/ROCK activities are also negative regulators of thermogenesis and insulin signaling pathway. Skeletal muscle RhoA/ROCK activation shows both beneficial and detrimental outcomes. ROCK activation under basal or exercise condition is critical to glucose regulation via promoting insulin signaling pathway. Conversely, ROCK activation by metabolic stresses is associated with disease through inhibition of AMPK and insulin signaling. Hypothalamic RhoA/ROCK1 activation by circulating leptin decreases body weight and adiposity through reducing food intake, increasing energy expenditure and locomotor activity (Green texts indicate beneficial effects in metabolism; red texts indicate detrimental effects in metabolism) (Figure is created with BioRender.com).
Paper: Insight Into Rho Kinase Isoforms in Obesity and Energy Homeostasis. Lei Wei, et al. Front Endocrinol (Lausanne). 2022;13:886534. PMC9234286, F1
Pathway figure: Insight Into Rho Kinase Isoforms in Obesity and Energy Homeostasis
